# PHETA2
Organism: Homo sapiens
Identifier: Q6ICB4
Protein name: Sesquipedalian-2

Regulation collected from pathway and interaction resources:
Binding partners, no direction known: OCRL [HINT, HuRI, IntAct, LMPID; PMID 25107275, 33961781, 27107012, 32296183, 20133602, 21233288, 21666675]; PHETA1 [HINT, HuRI; PMID 33961781]; PLEKHJ1 [HINT, HuRI, IntAct; PMID 33961781, 32296183]

Intercellular roles and location: intracellular